ginsenoside Rh2
Homo sapiens, Comparative Toxicogenomics Database, MeSH C055305

Ginsenoside Rh2 results in decreased expression of protein:
- BCL2, CCND1, HDAC1, HDAC2, HDAC6 (PMID 26482938)
- CASP3, CASP9 (PMID 32762018)

Ginsenoside Rh2 results in decreased phosphorylation of protein:
- AKT1, MTOR (PMID 32762018)
- MAPK1, MAPK3 (PMID 26482938)

Ginsenoside Rh2 results in increased expression of protein:
- BAX (PMID 26482938)
- NFKBIA (PMID 32762018)

Ginsenoside Rh2 results in increased phosphorylation of protein:
- MAPK1, MAPK3 (PMID 32762018)

Ginsenoside Rh2 results in increased cleavage of protein:
- CASP3 (PMID 26482938)

Interactions in context:
- ginsenoside Rh2 inhibits the reaction [Galactose results in increased secretion of IL6 protein] (PMID 29412148)
- ginsenoside Rh2 results in increased expression of and results in decreased phosphorylation of RELA protein (PMID 32762018)

Effects on cell and tissue processes:
- ginsenoside Rh2 results in increased apoptotic DNA fragmentation, in Cell Line, Tumor (PMID 12234484)
- ginsenoside Rh2 results in increased apoptotic process, in Cell Line, Tumor (PMID 12234484)
- ginsenoside Rh2 results in increased apoptotic process, in K562 Cells (PMID 26482938)
- ginsenoside Rh2 results in increased apoptotic process, in Macrophages, Cell Line, Tumor (PMID 26482938)
- ginsenoside Rh2 results in increased apoptotic process, in Bone and Bones, Cell Line, Tumor (PMID 32762018)
- ginsenoside Rh2 results in decreased cell-cell signaling, in Human Umbilical Vein Endothelial Cells, Cell Line (PMID 11488454)
- ginsenoside Rh2 results in decreased cell population proliferation, in K562 Cells (PMID 26482938)
- [aristolochic acid I affects cellular metabolic process] which results in decreased abundance of ginsenoside Rh2, in Kidney, Cell Line (PMID 33212167)
- ginsenoside Rh2 results in decreased cellular metabolic process, in Bone and Bones, Cell Line, Tumor (PMID 32762018)
- ginsenoside Rh2 results in increased mitochondrial depolarization, in Bone and Bones, Cell Line, Tumor, Mitochondria (PMID 32762018)
- ginsenoside Rh2 results in increased negative regulation of mitotic cell cycle, in K562 Cells (PMID 26482938)
- ginsenoside Rh2 results in increased negative regulation of mitotic cell cycle, in Macrophages, Cell Line, Tumor (PMID 26482938)
- ginsenoside Rh2 results in decreased wound healing, spreading of cells, in Bone and Bones, Cell Line, Tumor (PMID 32762018)
